Automatic matches of the figure's words to Homo sapiens gene names (unchecked): CTNNB1, PORCN, TEF

Caption: Therapeutic targets in Wnt/β-catenin pathway and developmental therapeutics. Multiple strategies have been under investigation to counteract the canonical pathway of Wnt signaling. a, b Wnt soluble receptors and antibodies directed to Frizzled receptors impair the interaction ligand/receptor and its conveyed signal. c COX inhibitors reduces β-catenin cytoplasmic levels through different ways. PGE2, the main product of COX2 enzyme, is thought to mediate β-catenin transcription. Also, COX inhibitors such as aspirin were related to increase β-catenin ubiquitination and proteasomal destruction. d Tankyrase activates axin through induction of PARsylation and proteasomal degradation; tankyrase inhibitors increase the levels of axin, facilitating the formation of the β-catenin destruction complex and reducing β-catenin availability. e CBP inhibitors reduce the interaction between CBP and Tcf/Lef, reducing Tcf/Lef activity. f. PORCN inhibitors reduce the essential palmitoylation of Wnt, precluding its release to the extracellular space. g SAM68 is a regulator of alternative splicing of Tcf and impairs β-catenin/Tcf/Lef interaction
Paper: Wnt/beta-catenin pathway: modulating anticancer immune response. Sachin Gopalkrishna Pai, et al. J Hematol Oncol. 2017;10:101. PMC5420131, Fig. 2
Pathway figure: Therapeutic targets in Wnt/Beta-catenin pathway and developmental therapeutics
